MNXR201718: reaction in the MetaNetX namespace

Reaction: succinate [side 1] + estrone 3-sulfate [side 2] = succinate [side 2] + estrone 3-sulfate [side 1]
Mass and charge balanced. Transport between compartments.
Compounds:
- succinate (MNXM25; chebi:30031), C4H4O4, charge -2, SMILES O=C([O-])CCC(=O)[O-]
- estrone 3-sulfate (MNXM727399; chebi:60050), C18H21O5S, charge -1, SMILES C[C@]12CC[C@@H]3C4=C(C=C(OS(=O)(=O)[O-])C=C4)CC[C@H]3[C@@H]1CCC2=O

The same reaction in each source database:
- Rhea 72367: estrone 3-sulfate(out) + succinate(in) = estrone 3-sulfate(in) + succinate(out)
